EC 2.7.4.32: farnesyl phosphate kinase

Class: Transferases (EC 2.-.-.-) > Transferring phosphorus-containing groups (EC 2.7.-.-) > Phosphotransferases with a phosphate group as acceptor (EC 2.7.4.-)
Reaction catalysed:
- (2E,6E)-farnesyl phosphate + CTP = CDP + (2E,6E)-farnesyl diphosphate
Rhea reactions: (2E,6E)-farnesyl phosphate + CTP = CDP + (2E,6E)-farnesyl diphosphate (RHEA:51684)
Comments:
- The enzyme, found in plants and animals, is specific for CTP as phosphate donor.
- It does not use farnesol as substrate (cf. EC 2.7.1.216).
